ModelSEED model template for fungi. Each reaction is followed by the functional roles that bring it into a model.

3 H2O + GTP => PPi + Formate + 2 H+ + 2,5-Diamino-6-(5'-phosphoribosylamino)-4-pyrimidineone (rxn00300; conditional)
  requires: GTP cyclohydrolase II (EC 3.5.4.25)
H2O + H+ + 2,5-Diamino-6-(5'-phosphoribosylamino)-4-pyrimidineone => NH3 + 5-Amino-6--5-phosphoribosylaminouracil (rxn02475; conditional)
  requires: (Diaminohydroxyphosphoribosylaminopyrimidine deaminase (EC 3.5.4.26) AND 5-amino-6-(5-phosphoribosylamino)uracil reductase (EC 1.1.1.193)) OR 2,5-diamino-6-ribitylamino-pyrimidinone 5-phosphate deaminase, fungal (EC 3.5.4.-) OR Pyrimidine deaminase archaeal predicted (EC 3.5.4.26)
NADP + 5-Amino-6--5-phosphoribitylaminouracil <=> NADPH + H+ + 5-Amino-6--5-phosphoribosylaminouracil (rxn02474; conditional)
  requires: 5-amino-6-(5-phosphoribosylamino)uracil reductase (EC 1.1.1.193)
O2 + 2 Quinol <=> 2 H2O + 2 Chinone (rxn01699; conditional)
  requires: monophenol monooxygenase (EC 1.14.18.1)
NADH + FMN + H+ => NAD + FMNH2 (rxn03974; conditional)
  requires: FMN reductase (EC 1.5.1.29)
ATP + FMN + H+ => PPi + FAD (rxn00122; conditional)
  requires: Riboflavin kinase (EC 2.7.1.26) AND FMN adenylyltransferase (EC 2.7.7.2)
H2O + FAD <=> AMP + FMN + 2 H+ (rxn00121; conditional)
H2O + FMN <=> Phosphate + Riboflavin (rxn00391; conditional)
ATP + Riboflavin <=> ADP + FMN + H+ (rxn00392; conditional)
  requires: Riboflavin kinase (EC 2.7.1.26) AND FMN adenylyltransferase (EC 2.7.7.2)
NADPH + FMN + H+ => NADP + FMNH2 (rxn03975; conditional)
CTP + Riboflavin <=> FMN + H+ + CDP (rxn14039; conditional)
H2O + 5-Amino-6--5-phosphoribitylaminouracil => Phosphate + 4--1-D-Ribitylamino-5-aminouracil (rxn05039; conditional)
4--1-D-Ribitylamino-5-aminouracil + 3-4-dihydroxy-2-butanone4-phosphate <=> 2 H2O + Phosphate + 6-7-Dimethyl-8--1-D-ribityllumazine (rxn03080; conditional)
  requires: 6,7-dimethyl-8-ribityllumazine synthase (EC 2.5.1.78)
2 6-7-Dimethyl-8--1-D-ribityllumazine => Riboflavin + 4--1-D-Ribitylamino-5-aminouracil (rxn00048; conditional)
  requires: Riboflavin synthase eubacterial/eukaryotic (EC 2.5.1.9) OR Riboflavin synthase archaeal (EC 2.5.1.9)
H2O + Riboflavin <=> H+ + Ribitol + Lumichrome (rxn01271; conditional)
D-Ribulose5-phosphate => Formate + H+ + 3-4-dihydroxy-2-butanone4-phosphate (rxn05040; conditional)
  requires: 3,4-dihydroxy-2-butanone 4-phosphate synthase (EC 4.1.99.12) AND GTP cyclohydrolase II (EC 3.5.4.25)
3 H2O + GTP <=> 2 Phosphate + 2 H+ + 2-Amino-5-formylamino-6-(5-phosphoribosylamino)pyrimidin-4(3H)-one (rxn05058; conditional)
NADPH + FAD + H+ <=> NADP + FADH2 (rxn08459; conditional)

The pathway above is Riboflavin metabolism.